Automatic matches of the figure's words to Mus musculus gene names (unchecked): Tal, Sts, oh, Och

Caption: Engineered biosynthetic pathways for the methylated resveratrol analogs starting from tyrosine in E. coli. TAL (tyrosine ammonia-lyase) from S. espanaensis, CCL (4-coumarate:CoA ligase) from S. coelicolor, STS (stilbene synthases) from A. hypogaea, and sbOMT1 & sbOMT3 (resveratrol O-methyltransferases) from S. bicolor.
Paper: Biosynthesis of methylated resveratrol analogs through the construction of an artificial biosynthetic pathway in E. coli. Sun-Young Kang, et al. BMC Biotechnol. 2014;14:67-67. PMC4118633, F1
Pathway figure: Engineered biosynthetic pathways for the methylated resveratrol analogs starting from tyrosine in E
